LIG3 (ligase III, DNA, ATP-dependent)
Signalling relations curated in SPIKE. Organism: Homo sapiens.

Member of: XRCC1 - LIGASE III (complex); APTX-XRCC1-LIG3 (complex); WRN-LIGASE III (complex); WRN-LIG3 (complex); LIG3-XRCC1 (complex); BER complex (complex)
Upstream: H1 activates (+) LIG3 by physical interaction [Rosidi 2008, PMID 18250087]
Upstream: ATM regulates (effect not stated) LIG3 by phosphorylation. Shelly
Upstream: TOP1 inhibits (-) the regulation of Damage processing by LIG3 by indirect, acting on LIG3 [Plo 2003, PMID 13679147]
Upstream: TOP1 inhibits (-) the regulation of Damage processing by LIG3-XRCC1 by indirect, acting on LIG3 [Plo 2003, PMID 13679147]
Upstream: TOP1 inhibits (-) the regulation of the regulation of End of the repair process by SSB by LIG3 by indirect, acting on LIG3 [Plo 2003, PMID 13679147]
Upstream: STUB1 inhibits (-) LIG3 by ubiquitination [Parsons 2008, PMID 18313385]
Upstream: H1 activates (+) the regulation of Damage processing by LIG3 by dephosphorylation, acting on LIG3 [Rosidi 2008, PMID 18250087]
Upstream: CDK2 regulates (effect not stated) LIG3 by phosphorylation [Dong 2006, PMID 17040896]
Upstream: H1-2 activates (+) the regulation of Damage processing by LIG3, acting on LIG3 [Rosidi 2008, PMID 18250087]
Downstream: LIG3 activates (+) the regulation of End of the repair process by SSB, acting on SSB [McCullough 1999, PMID 10872450]
Downstream: LIG3 activates (+) Damage processing by transcription regulation [Rosidi 2008, PMID 18250087]
Interacts with: CRK [PMID 17474147]; SRC [PMID 17474147]; TDP1 [PMID 15744309, 20009512]; ABL1 [PMID 17474147]; XRCC1 (IP) [PMID 16713569, 17353931]; PIK3R1 [PMID 17474147]; PLCG1 [PMID 17474147]; PNKP (IP) [PMID 17353931]; B-NHEJ [PMID 18250087]; NEIL1 (IP) [PMID 15260972, 16189514]